NXT1 (NTF2-like export factor 1)
Signalling relations curated in SPIKE. Organism: Homo sapiens.

Interacts with: NXF1 (IP) [PMID 11583626, 16713569]; NXF3 (IP) [PMID 16189514]; PRKAB1 (Y2H) [PMID 17145710]